Organism: Homo sapiens
Source: CORUM
Cell line: LNCaP cells
Purification: coimmunoprecipitation; chromatin immunoprecipitation assay
Reference: PMID 16720717

Subunits (2):
- AR (androgen receptor): Androgen receptor
- PAWR (pro-apoptotic WT1 regulator): PRKC apoptosis WT1 regulator protein

Complex: AR-PAWR complex
PAWR (Par-4), a pro-apoptotic protein, acts as an androgen receptor (AR) coactivator. PAWR physically interacts with the AR DNA-binding-domain, is recruited to the promoter of an AR-driven gene in the presence of androgens, enhances association of the AR with DNA, and increases AR-dependent transcription. PAWR also enhanced estrogen receptor alpha (ESR1), glucocorticoid receptor- (GR), and progesterone receptor (PGR)-driven gene expression.
Synonyms: AR-PAR4 complex
Functions: nucleus; cellular response to hormone stimulus; positive regulation of DNA-templated transcription
Drugs: Using luciferase reporter gene experiments in PC-3 cells, it was shown that (the non-FDA approved drug) Metribolone (R1881) increases the activity of the AR-PAWR complex (PMID: 16720717).
